BIRC5-AURKB-INCENP-EVI5 complex

Organism: Homo sapiens

Subunits:
Serine/threonine-protein kinase 12 (AURKB, UniProt Q96GD4), EC 2.7.11.1. May be directly involved in regulating the cleavage of polar spindle microtubules and is a key regulator for the onset of cytokinesis during mitosis. Component of the chromosomal passenger complex (CPC), a complex that acts as a key regulator of mitosis. The CPC complex has essential functions at the centromere in ensuring correct chromosome alignment and segregation and is required for chromatin-induced microtubule stabilization and spindle assembly. Phosphorylates 'Ser-10' and 'Ser-28' of histone H3 during mitosis. Required for kinetochore localization of BUB1 and SGOL1
Baculoviral IAP repeat-containing protein 5 (BIRC5, UniProt O15392). Multitasking protein that has dual roles in promoting cell proliferation and preventing apoptosis. Component of a chromosome passage protein complex (CPC) which is essential for chromosome alignment and segregation during mitosis and cytokinesis. Acts as an important regulator of the localization of this complex; directs CPC movement to different locations from the inner centromere during prometaphase to midbody during cytokinesis and participates in the organization of the center spindle by associating with polymerized microtubules. The complex with RAN plays a role in mitotic spindle formation by serving as a physical scaffold to help deliver the RAN effector molecule TPX2 to microtubules. May counteract a default induction of apoptosis in G2/M phase. The acetylated form represses STAT3 transactivation of target gene promoters. May play a role in neoplasia. Inhibitor of CASP3 and CASP7. Isoform 2 and isoform 3 do not appear to play vital roles in mitosis. Isoform 3 shows a marked reduction in its anti-apoptotic effects when compared with the displayed wild-type isoform.
Ecotropic viral integration site 5 protein homolog (EVI5, UniProt O60447). Functions as a regulator of cell cycle progression by stabilizing the FBXO5 protein and promoting cyclin-A accumulation during interphase. May play a role in cytokinesis.
Inner centromere protein (INCENP, UniProt Q9NQS7). Component of the chromosomal passenger complex (CPC), a complex that acts as a key regulator of mitosis. The CPC complex has essential functions at the centromere in ensuring correct chromosome alignment and segregation and is required for chromatin-induced microtubule stabilization and spindle assembly. Probably acts through association with AURKB or AURKC. Seems to bind directly to microtubules. Controls the kinetochore localization of BUB1.